N-(oxo-5,6-dihydrophenanthridin-2-yl)-N,N-dimethylacetamide hydrochloride (part 3 of 5)
Mus musculus, Comparative Toxicogenomics Database, MeSH C434926

- [Hydrogen Peroxide co-treated with N-(oxo-5,6-dihydrophenanthridin-2-yl)-N,N-dimethylacetamide hydrochloride] results in increased phosphorylation of PRRC2C protein (PMID 31494107)
- [Hydrogen Peroxide co-treated with N-(oxo-5,6-dihydrophenanthridin-2-yl)-N,N-dimethylacetamide hydrochloride] results in increased phosphorylation of PRUNE2 protein (PMID 31494107)
- [Hydrogen Peroxide co-treated with N-(oxo-5,6-dihydrophenanthridin-2-yl)-N,N-dimethylacetamide hydrochloride] results in increased phosphorylation of PSMA5 protein (PMID 31494107)
- [Hydrogen Peroxide co-treated with N-(oxo-5,6-dihydrophenanthridin-2-yl)-N,N-dimethylacetamide hydrochloride] results in increased phosphorylation of PTRF protein (PMID 31494107)
- [Hydrogen Peroxide co-treated with N-(oxo-5,6-dihydrophenanthridin-2-yl)-N,N-dimethylacetamide hydrochloride] results in increased phosphorylation of PXN protein (PMID 31494107)
- [Hydrogen Peroxide co-treated with N-(oxo-5,6-dihydrophenanthridin-2-yl)-N,N-dimethylacetamide hydrochloride] results in increased phosphorylation of RAI14 protein (PMID 31494107)
- N-(oxo-5,6-dihydrophenanthridin-2-yl)-N,N-dimethylacetamide hydrochloride promotes the reaction [Hydrogen Peroxide results in increased phosphorylation of RANBP3 protein] (PMID 31494107)
- [Hydrogen Peroxide co-treated with N-(oxo-5,6-dihydrophenanthridin-2-yl)-N,N-dimethylacetamide hydrochloride] results in increased phosphorylation of RBM34 protein (PMID 31494107)
- N-(oxo-5,6-dihydrophenanthridin-2-yl)-N,N-dimethylacetamide hydrochloride inhibits the reaction [Carbon Tetrachloride results in increased expression of RELA protein] (PMID 27318789)
- [Hydrogen Peroxide co-treated with N-(oxo-5,6-dihydrophenanthridin-2-yl)-N,N-dimethylacetamide hydrochloride] results in increased phosphorylation of RIPK3 protein (PMID 31494107)
- [Hydrogen Peroxide co-treated with N-(oxo-5,6-dihydrophenanthridin-2-yl)-N,N-dimethylacetamide hydrochloride] results in increased phosphorylation of RPLP2 protein (PMID 31494107)
- [Hydrogen Peroxide co-treated with N-(oxo-5,6-dihydrophenanthridin-2-yl)-N,N-dimethylacetamide hydrochloride] results in increased phosphorylation of RPS6KA3 protein (PMID 31494107)
- [Hydrogen Peroxide co-treated with N-(oxo-5,6-dihydrophenanthridin-2-yl)-N,N-dimethylacetamide hydrochloride] results in increased phosphorylation of RTN4 protein (PMID 31494107)
- N-(oxo-5,6-dihydrophenanthridin-2-yl)-N,N-dimethylacetamide hydrochloride inhibits the reaction [[Ascorbic Acid co-treated with Dexamethasone co-treated with beta-glycerophosphoric acid] results in increased expression of RUNX2 mRNA] (PMID 26492236)
- [Hydrogen Peroxide co-treated with N-(oxo-5,6-dihydrophenanthridin-2-yl)-N,N-dimethylacetamide hydrochloride] results in increased phosphorylation of SAFB protein (PMID 31494107)
- [Hydrogen Peroxide co-treated with N-(oxo-5,6-dihydrophenanthridin-2-yl)-N,N-dimethylacetamide hydrochloride] results in increased phosphorylation of SAFB2 protein (PMID 31494107)
- N-(oxo-5,6-dihydrophenanthridin-2-yl)-N,N-dimethylacetamide hydrochloride inhibits the reaction [[Oxygen deficiency co-treated with Blood Glucose deficiency] results in increased expression of SELE mRNA] (PMID 16865091)
- N-(oxo-5,6-dihydrophenanthridin-2-yl)-N,N-dimethylacetamide hydrochloride inhibits the reaction [TNF protein results in increased expression of SELE protein] (PMID 19330446)
- [Hydrogen Peroxide co-treated with N-(oxo-5,6-dihydrophenanthridin-2-yl)-N,N-dimethylacetamide hydrochloride] results in increased phosphorylation of SERBP1 protein (PMID 31494107)
- [Hydrogen Peroxide co-treated with N-(oxo-5,6-dihydrophenanthridin-2-yl)-N,N-dimethylacetamide hydrochloride] results in increased phosphorylation of SF3A1 protein (PMID 31494107)
- [Hydrogen Peroxide co-treated with N-(oxo-5,6-dihydrophenanthridin-2-yl)-N,N-dimethylacetamide hydrochloride] results in increased phosphorylation of SH3GL1 protein (PMID 31494107)
- N-(oxo-5,6-dihydrophenanthridin-2-yl)-N,N-dimethylacetamide hydrochloride inhibits the reaction [Ethanol results in decreased expression of and results in decreased activity of SIRT1 protein] (PMID 27984176)
- N-(oxo-5,6-dihydrophenanthridin-2-yl)-N,N-dimethylacetamide hydrochloride inhibits the reaction [Ethanol results in decreased expression of SIRT1 mRNA] (PMID 27984176)
- N-(oxo-5,6-dihydrophenanthridin-2-yl)-N,N-dimethylacetamide hydrochloride inhibits the reaction [[Ascorbic Acid co-treated with Dexamethasone co-treated with beta-glycerophosphoric acid] results in increased expression of SMAD1 mRNA] (PMID 26492236)
- N-(oxo-5,6-dihydrophenanthridin-2-yl)-N,N-dimethylacetamide hydrochloride inhibits the reaction [[Ascorbic Acid co-treated with Dexamethasone co-treated with beta-glycerophosphoric acid] results in increased expression of SMAD4 mRNA] (PMID 26492236)
- N-(oxo-5,6-dihydrophenanthridin-2-yl)-N,N-dimethylacetamide hydrochloride inhibits the reaction [[Ascorbic Acid co-treated with Dexamethasone co-treated with beta-glycerophosphoric acid] results in increased expression of SMAD5 mRNA] (PMID 26492236)
- N-(oxo-5,6-dihydrophenanthridin-2-yl)-N,N-dimethylacetamide hydrochloride inhibits the reaction [[Ascorbic Acid co-treated with Dexamethasone co-treated with beta-glycerophosphoric acid] results in increased expression of SMAD9 mRNA] (PMID 26492236)
- N-(oxo-5,6-dihydrophenanthridin-2-yl)-N,N-dimethylacetamide hydrochloride promotes the reaction [Hydrogen Peroxide results in increased phosphorylation of SMC3 protein] (PMID 31494107)
- N-(oxo-5,6-dihydrophenanthridin-2-yl)-N,N-dimethylacetamide hydrochloride inhibits the reaction [Hydrogen Peroxide results in decreased activity of SP1 protein] (PMID 17961220)
- N-(oxo-5,6-dihydrophenanthridin-2-yl)-N,N-dimethylacetamide hydrochloride promotes the reaction [Hydrogen Peroxide results in increased phosphorylation of SP1 protein] (PMID 31494107)
- N-(oxo-5,6-dihydrophenanthridin-2-yl)-N,N-dimethylacetamide hydrochloride inhibits the reaction [[Ascorbic Acid co-treated with Dexamethasone co-treated with beta-glycerophosphoric acid] results in increased expression of SP7 mRNA] (PMID 26492236)
- N-(oxo-5,6-dihydrophenanthridin-2-yl)-N,N-dimethylacetamide hydrochloride inhibits the reaction [[Ascorbic Acid co-treated with Dexamethasone co-treated with beta-glycerophosphoric acid] results in increased expression of SP7 protein] (PMID 26492236)
- [Hydrogen Peroxide co-treated with N-(oxo-5,6-dihydrophenanthridin-2-yl)-N,N-dimethylacetamide hydrochloride] results in increased phosphorylation of SPART protein (PMID 31494107)
- [Hydrogen Peroxide co-treated with N-(oxo-5,6-dihydrophenanthridin-2-yl)-N,N-dimethylacetamide hydrochloride] results in increased phosphorylation of SPINDOC protein (PMID 31494107)
- N-(oxo-5,6-dihydrophenanthridin-2-yl)-N,N-dimethylacetamide hydrochloride inhibits the reaction [[Ascorbic Acid co-treated with Dexamethasone co-treated with beta-glycerophosphoric acid] results in increased expression of SPP1 mRNA] (PMID 26492236)
- [Hydrogen Peroxide co-treated with N-(oxo-5,6-dihydrophenanthridin-2-yl)-N,N-dimethylacetamide hydrochloride] results in increased phosphorylation of SQSTM1 protein (PMID 31494107)
- [Dietary Fats co-treated with N-(oxo-5,6-dihydrophenanthridin-2-yl)-N,N-dimethylacetamide hydrochloride] results in decreased expression of SREBF1 mRNA (PMID 27984176)
- [N-(oxo-5,6-dihydrophenanthridin-2-yl)-N,N-dimethylacetamide hydrochloride co-treated with Oleic Acid] results in increased expression of SREBF1 mRNA (PMID 30165350)
- N-(oxo-5,6-dihydrophenanthridin-2-yl)-N,N-dimethylacetamide hydrochloride inhibits the reaction [[Dietary Fats co-treated with Dietary Sucrose] results in increased expression of SREBF1 mRNA] (PMID 31273855)
- N-(oxo-5,6-dihydrophenanthridin-2-yl)-N,N-dimethylacetamide hydrochloride inhibits the reaction [Ethanol results in increased expression of and results in increased cleavage of SREBF1 protein] (PMID 29317476)
- N-(oxo-5,6-dihydrophenanthridin-2-yl)-N,N-dimethylacetamide hydrochloride inhibits the reaction [Ethanol results in increased expression of SREBF1 mRNA] (PMID 27984176, 29317476)
- N-(oxo-5,6-dihydrophenanthridin-2-yl)-N,N-dimethylacetamide hydrochloride promotes the reaction [Dietary Fats results in increased expression of SREBF1 mRNA] (PMID 30165350)
- [Hydrogen Peroxide co-treated with N-(oxo-5,6-dihydrophenanthridin-2-yl)-N,N-dimethylacetamide hydrochloride] results in increased phosphorylation of SRRM2 protein (PMID 31494107)
- N-(oxo-5,6-dihydrophenanthridin-2-yl)-N,N-dimethylacetamide hydrochloride promotes the reaction [Hydrogen Peroxide results in increased phosphorylation of SRRM2 protein] (PMID 31494107)
- N-(oxo-5,6-dihydrophenanthridin-2-yl)-N,N-dimethylacetamide hydrochloride promotes the reaction [Hydrogen Peroxide results in increased phosphorylation of SUGP1 protein] (PMID 31494107)
- [Hydrogen Peroxide co-treated with N-(oxo-5,6-dihydrophenanthridin-2-yl)-N,N-dimethylacetamide hydrochloride] results in increased phosphorylation of SYDE1 protein (PMID 31494107)
- [Hydrogen Peroxide co-treated with N-(oxo-5,6-dihydrophenanthridin-2-yl)-N,N-dimethylacetamide hydrochloride] results in increased phosphorylation of SYNE2 protein (PMID 31494107)
- [Hydrogen Peroxide co-treated with N-(oxo-5,6-dihydrophenanthridin-2-yl)-N,N-dimethylacetamide hydrochloride] results in increased phosphorylation of SYNRG protein (PMID 31494107)
- N-(oxo-5,6-dihydrophenanthridin-2-yl)-N,N-dimethylacetamide hydrochloride inhibits the reaction [Hydrogen Peroxide results in increased phosphorylation of SZRD1 protein] (PMID 31494107)
- [Hydrogen Peroxide co-treated with N-(oxo-5,6-dihydrophenanthridin-2-yl)-N,N-dimethylacetamide hydrochloride] results in increased phosphorylation of TAB2 protein (PMID 31494107)
- [Hydrogen Peroxide co-treated with N-(oxo-5,6-dihydrophenanthridin-2-yl)-N,N-dimethylacetamide hydrochloride] results in increased phosphorylation of TBC1D15 protein (PMID 31494107)
- [Hydrogen Peroxide co-treated with N-(oxo-5,6-dihydrophenanthridin-2-yl)-N,N-dimethylacetamide hydrochloride] results in increased phosphorylation of TBC1D4 protein (PMID 31494107)
- [Hydrogen Peroxide co-treated with N-(oxo-5,6-dihydrophenanthridin-2-yl)-N,N-dimethylacetamide hydrochloride] results in increased phosphorylation of TBC1D5 protein (PMID 31494107)
- [Hydrogen Peroxide co-treated with N-(oxo-5,6-dihydrophenanthridin-2-yl)-N,N-dimethylacetamide hydrochloride] results in increased phosphorylation of TBC1D8B protein (PMID 31494107)
- [Hydrogen Peroxide co-treated with N-(oxo-5,6-dihydrophenanthridin-2-yl)-N,N-dimethylacetamide hydrochloride] results in increased phosphorylation of TERB2 protein (PMID 31494107)
- N-(oxo-5,6-dihydrophenanthridin-2-yl)-N,N-dimethylacetamide hydrochloride inhibits the reaction [Carbon Tetrachloride results in increased expression of TGFB1 mRNA] (PMID 27318789)
- N-(oxo-5,6-dihydrophenanthridin-2-yl)-N,N-dimethylacetamide hydrochloride inhibits the reaction [[Dietary Fats co-treated with Dietary Sucrose] results in increased expression of TGFB1 mRNA] (PMID 31273855)
- N-(oxo-5,6-dihydrophenanthridin-2-yl)-N,N-dimethylacetamide hydrochloride promotes the reaction [Hydrogen Peroxide results in increased phosphorylation of THRAP3 protein] (PMID 31494107)
- [Ethanol co-treated with Dietary Fats co-treated with N-(oxo-5,6-dihydrophenanthridin-2-yl)-N,N-dimethylacetamide hydrochloride] results in decreased expression of TNF mRNA (PMID 27984176)
- N-(oxo-5,6-dihydrophenanthridin-2-yl)-N,N-dimethylacetamide hydrochloride inhibits the reaction [[Dietary Fats co-treated with Dietary Sucrose] results in increased expression of TNF mRNA] (PMID 31273855)
- N-(oxo-5,6-dihydrophenanthridin-2-yl)-N,N-dimethylacetamide hydrochloride inhibits the reaction [endotoxin, Escherichia coli results in increased expression of TNF protein] (PMID 12006805)
- N-(oxo-5,6-dihydrophenanthridin-2-yl)-N,N-dimethylacetamide hydrochloride inhibits the reaction [endotoxin, Escherichia coli results in increased secretion of TNF protein] (PMID 11766996)
- N-(oxo-5,6-dihydrophenanthridin-2-yl)-N,N-dimethylacetamide hydrochloride inhibits the reaction [Ethanol results in increased expression of and results in increased secretion of TNF protein] (PMID 29317476)
- N-(oxo-5,6-dihydrophenanthridin-2-yl)-N,N-dimethylacetamide hydrochloride inhibits the reaction [Ethanol results in increased expression of TNF mRNA] (PMID 27984176)
- N-(oxo-5,6-dihydrophenanthridin-2-yl)-N,N-dimethylacetamide hydrochloride inhibits the reaction [Lipopolysaccharides results in increased expression of TNF protein] (PMID 11818323, 24476502)
- N-(oxo-5,6-dihydrophenanthridin-2-yl)-N,N-dimethylacetamide hydrochloride inhibits the reaction [Lipopolysaccharides results in increased secretion of TNF protein] (PMID 27984176)
- N-(oxo-5,6-dihydrophenanthridin-2-yl)-N,N-dimethylacetamide hydrochloride inhibits the reaction [[Oxygen deficiency co-treated with Blood Glucose deficiency] results in increased expression of TNF mRNA] (PMID 16865091)
- N-(oxo-5,6-dihydrophenanthridin-2-yl)-N,N-dimethylacetamide hydrochloride inhibits the reaction [[Oxygen deficiency co-treated with Blood Glucose deficiency] results in increased expression of TNF protein] (PMID 16865091)
- [Hydrogen Peroxide co-treated with N-(oxo-5,6-dihydrophenanthridin-2-yl)-N,N-dimethylacetamide hydrochloride] results in increased phosphorylation of TNKS1BP1 protein (PMID 31494107)
- [Hydrogen Peroxide co-treated with N-(oxo-5,6-dihydrophenanthridin-2-yl)-N,N-dimethylacetamide hydrochloride] results in increased phosphorylation of TNRC6A protein (PMID 31494107)
- [Hydrogen Peroxide co-treated with N-(oxo-5,6-dihydrophenanthridin-2-yl)-N,N-dimethylacetamide hydrochloride] results in increased phosphorylation of TP53BP1 protein (PMID 31494107)
- [Hydrogen Peroxide co-treated with N-(oxo-5,6-dihydrophenanthridin-2-yl)-N,N-dimethylacetamide hydrochloride] results in increased phosphorylation of TP53BP2 protein (PMID 31494107)
- [Hydrogen Peroxide co-treated with N-(oxo-5,6-dihydrophenanthridin-2-yl)-N,N-dimethylacetamide hydrochloride] results in increased phosphorylation of TRAPPC10 protein (PMID 31494107)
- N-(oxo-5,6-dihydrophenanthridin-2-yl)-N,N-dimethylacetamide hydrochloride promotes the reaction [Hydrogen Peroxide results in increased phosphorylation of TRIM28 protein] (PMID 31494107)
- [Hydrogen Peroxide co-treated with N-(oxo-5,6-dihydrophenanthridin-2-yl)-N,N-dimethylacetamide hydrochloride] results in increased phosphorylation of TSC22D4 protein (PMID 31494107)
- [Hydrogen Peroxide co-treated with N-(oxo-5,6-dihydrophenanthridin-2-yl)-N,N-dimethylacetamide hydrochloride] results in increased phosphorylation of UBE2O protein (PMID 31494107)
- N-(oxo-5,6-dihydrophenanthridin-2-yl)-N,N-dimethylacetamide hydrochloride promotes the reaction [Hydrogen Peroxide results in increased phosphorylation of UBQLN4 protein] (PMID 31494107)
- [Hydrogen Peroxide co-treated with N-(oxo-5,6-dihydrophenanthridin-2-yl)-N,N-dimethylacetamide hydrochloride] results in increased phosphorylation of UBR4 protein (PMID 31494107)
- N-(oxo-5,6-dihydrophenanthridin-2-yl)-N,N-dimethylacetamide hydrochloride promotes the reaction [Hydrogen Peroxide results in increased phosphorylation of UBXN7 protein] (PMID 31494107)
- N-(oxo-5,6-dihydrophenanthridin-2-yl)-N,N-dimethylacetamide hydrochloride inhibits the reaction [Hydrogen Peroxide results in increased phosphorylation of WDR13 protein] (PMID 31494107)
- [Hydrogen Peroxide co-treated with N-(oxo-5,6-dihydrophenanthridin-2-yl)-N,N-dimethylacetamide hydrochloride] results in increased phosphorylation of WDTC1 protein (PMID 31494107)
- [Hydrogen Peroxide co-treated with N-(oxo-5,6-dihydrophenanthridin-2-yl)-N,N-dimethylacetamide hydrochloride] results in increased phosphorylation of YY1 protein (PMID 31494107)
- [Hydrogen Peroxide co-treated with N-(oxo-5,6-dihydrophenanthridin-2-yl)-N,N-dimethylacetamide hydrochloride] results in increased phosphorylation of ZBED6 protein (PMID 31494107)
- N-(oxo-5,6-dihydrophenanthridin-2-yl)-N,N-dimethylacetamide hydrochloride promotes the reaction [Hydrogen Peroxide results in increased phosphorylation of ZC3H11A protein] (PMID 31494107)
- [Hydrogen Peroxide co-treated with N-(oxo-5,6-dihydrophenanthridin-2-yl)-N,N-dimethylacetamide hydrochloride] results in increased phosphorylation of ZC3H13 protein (PMID 31494107)
- [Hydrogen Peroxide co-treated with N-(oxo-5,6-dihydrophenanthridin-2-yl)-N,N-dimethylacetamide hydrochloride] results in increased phosphorylation of ZCCHC8 protein (PMID 31494107)
- [Hydrogen Peroxide co-treated with N-(oxo-5,6-dihydrophenanthridin-2-yl)-N,N-dimethylacetamide hydrochloride] results in increased phosphorylation of ZFP36L2 protein (PMID 31494107)
- [Hydrogen Peroxide co-treated with N-(oxo-5,6-dihydrophenanthridin-2-yl)-N,N-dimethylacetamide hydrochloride] results in increased phosphorylation of ZFR protein (PMID 31494107)
- [Hydrogen Peroxide co-treated with N-(oxo-5,6-dihydrophenanthridin-2-yl)-N,N-dimethylacetamide hydrochloride] results in increased phosphorylation of ZNRD2 protein (PMID 31494107)

Effects on cell and tissue processes:
- N-(oxo-5,6-dihydrophenanthridin-2-yl)-N,N-dimethylacetamide hydrochloride results in increased activation of protein kinase B activity, in Liver (PMID 31273855)
- N-(oxo-5,6-dihydrophenanthridin-2-yl)-N,N-dimethylacetamide hydrochloride affects the reaction [NDUFS4 protein affects adult locomotory behavior] (PMID 24935635)
- [N-(oxo-5,6-dihydrophenanthridin-2-yl)-N,N-dimethylacetamide hydrochloride co-treated with TNF protein co-treated with IFNG protein co-treated with IL1B protein] results in increased apoptotic process, in Insulin-Secreting Cells, Cell Line, Transformed (PMID 31130919)
- N-(oxo-5,6-dihydrophenanthridin-2-yl)-N,N-dimethylacetamide hydrochloride inhibits the reaction [PDE6A protein mutant form results in increased apoptotic process], in Photoreceptor Cells (PMID 27551530)
- [N-(oxo-5,6-dihydrophenanthridin-2-yl)-N,N-dimethylacetamide hydrochloride results in decreased long-term memory] which affects behavioral fear response, in Hippocampus (PMID 26471780)
- N-(oxo-5,6-dihydrophenanthridin-2-yl)-N,N-dimethylacetamide hydrochloride inhibits the reaction [Hydrogen Peroxide results in increased cell death], in Myoblasts, Cell Line, Transformed (PMID 26218895)
- N-(oxo-5,6-dihydrophenanthridin-2-yl)-N,N-dimethylacetamide hydrochloride results in increased cell death, in Fetus, Oligodendroglia, Cells, Cultured (PMID 28600955)
- N-(oxo-5,6-dihydrophenanthridin-2-yl)-N,N-dimethylacetamide hydrochloride results in decreased cell maturation, in Fetus, Oligodendroglia, Cells, Cultured (PMID 28600955)
- [Buthionine Sulfoximine co-treated with N-(oxo-5,6-dihydrophenanthridin-2-yl)-N,N-dimethylacetamide hydrochloride] affects cellular calcium ion homeostasis, in Kidney Tubules, Collecting, Cell Line (PMID 33309544)
- N-(oxo-5,6-dihydrophenanthridin-2-yl)-N,N-dimethylacetamide hydrochloride inhibits the reaction [Buthionine Sulfoximine promotes the reaction [Hydrogen Peroxide affects cellular calcium ion homeostasis]], in Kidney Tubules, Collecting, Cell Line (PMID 33309544)
- [N-(oxo-5,6-dihydrophenanthridin-2-yl)-N,N-dimethylacetamide hydrochloride co-treated with TNF protein co-treated with IFNG protein co-treated with IL1B protein] results in decreased cellular metabolic process, in Insulin-Secreting Cells, Cell Line, Transformed (PMID 31130919)
- N-(oxo-5,6-dihydrophenanthridin-2-yl)-N,N-dimethylacetamide hydrochloride inhibits the reaction [Hydrogen Peroxide results in decreased cellular metabolic process], in Myoblasts, Cell Line, Transformed (PMID 26218895)
- N-(oxo-5,6-dihydrophenanthridin-2-yl)-N,N-dimethylacetamide hydrochloride inhibits the reaction [Ethanol results in increased cellular response to DNA damage stimulus], in Liver (PMID 27984176)
- N-(oxo-5,6-dihydrophenanthridin-2-yl)-N,N-dimethylacetamide hydrochloride inhibits the reaction [Bleomycin results in increased cellular response to hydrogen peroxide], in Alveolar Epithelial Cells, Cells, Cultured (PMID 26600069)
- N-(oxo-5,6-dihydrophenanthridin-2-yl)-N,N-dimethylacetamide hydrochloride inhibits the reaction [[Bleomycin results in increased cellular response to hydrogen peroxide] which results in increased positive regulation of cytosolic calcium ion concentration], in Alveolar Epithelial Cells, Cells, Cultured (PMID 26600069)
- N-(oxo-5,6-dihydrophenanthridin-2-yl)-N,N-dimethylacetamide hydrochloride inhibits the reaction [[Bleomycin results in increased cellular response to hydrogen peroxide] which results in increased positive regulation of NAD+ ADP-ribosyltransferase activity], in Alveolar Epithelial Cells, Cells, Cultured (PMID 26600069)
- N-(oxo-5,6-dihydrophenanthridin-2-yl)-N,N-dimethylacetamide hydrochloride inhibits the reaction [Hydrogen Peroxide results in increased chromosome condensation], in Bone Marrow, Macrophages (PMID 30502458)
- N-(oxo-5,6-dihydrophenanthridin-2-yl)-N,N-dimethylacetamide hydrochloride inhibits the reaction [Ethanol results in increased cysteine-type endopeptidase activity], in Liver (PMID 27984176)
- N-(oxo-5,6-dihydrophenanthridin-2-yl)-N,N-dimethylacetamide hydrochloride inhibits the reaction [Ethanol results in decreased cytochrome-c oxidase activity], in Liver, Mitochondria (PMID 27984176)
- N-(oxo-5,6-dihydrophenanthridin-2-yl)-N,N-dimethylacetamide hydrochloride results in decreased epithelial cell fate commitment, in Neuroepithelial Cells, Cells, Cultured (PMID 21997878)
- [N-(oxo-5,6-dihydrophenanthridin-2-yl)-N,N-dimethylacetamide hydrochloride results in decreased epithelial cell fate commitment] which results in decreased expression of PAX6 mRNA, in Neuroepithelial Cells, Cells, Cultured (PMID 21997878)
- [N-(oxo-5,6-dihydrophenanthridin-2-yl)-N,N-dimethylacetamide hydrochloride results in decreased epithelial cell fate commitment] which results in decreased expression of PAX6 protein, in Neuroepithelial Cells, Cells, Cultured (PMID 21997878)
- [N-(oxo-5,6-dihydrophenanthridin-2-yl)-N,N-dimethylacetamide hydrochloride results in decreased epithelial cell fate commitment] which results in decreased expression of SOX2 mRNA, in Neuroepithelial Cells, Cells, Cultured (PMID 21997878)
- [N-(oxo-5,6-dihydrophenanthridin-2-yl)-N,N-dimethylacetamide hydrochloride results in decreased epithelial cell fate commitment] which results in decreased expression of SOX2 protein, in Neuroepithelial Cells, Cells, Cultured (PMID 21997878)
- N-(oxo-5,6-dihydrophenanthridin-2-yl)-N,N-dimethylacetamide hydrochloride affects the reaction [NDUFS4 protein affects exploration behavior] (PMID 24935635)
- N-(oxo-5,6-dihydrophenanthridin-2-yl)-N,N-dimethylacetamide hydrochloride results in decreased histone H3 acetylation, in NIH 3T3 Cells (PMID 26636673)
- N-(oxo-5,6-dihydrophenanthridin-2-yl)-N,N-dimethylacetamide hydrochloride results in decreased histone H4 acetylation, in NIH 3T3 Cells (PMID 26636673)
- N-(oxo-5,6-dihydrophenanthridin-2-yl)-N,N-dimethylacetamide hydrochloride affects the reaction [LEPR protein affects homeostasis of number of cells within a tissue], in Podocytes (PMID 17065336)
- N-(oxo-5,6-dihydrophenanthridin-2-yl)-N,N-dimethylacetamide hydrochloride inhibits the reaction [[Oxygen deficiency co-treated with Blood Glucose deficiency] results in decreased intestinal epithelial structure maintenance], in Intestinal Mucosa (PMID 12006805)
- N-(oxo-5,6-dihydrophenanthridin-2-yl)-N,N-dimethylacetamide hydrochloride promotes the reaction [Oleic Acid results in increased lipid biosynthetic process], in Liver, Cell Line, Tumor (PMID 30165350)
- N-(oxo-5,6-dihydrophenanthridin-2-yl)-N,N-dimethylacetamide hydrochloride inhibits the reaction [[APC protein affects lipid catabolic process] which affects the abundance of Malondialdehyde], in Intestines (PMID 15063141)
- N-(oxo-5,6-dihydrophenanthridin-2-yl)-N,N-dimethylacetamide hydrochloride inhibits the reaction [[Ethanol results in increased lipid catabolic process] which results in increased abundance of 4-hydroxy-2-nonenal], in Liver (PMID 27984176)
- N-(oxo-5,6-dihydrophenanthridin-2-yl)-N,N-dimethylacetamide hydrochloride inhibits the reaction [[Lipopolysaccharides results in increased lipid catabolic process] which results in increased abundance of Malondialdehyde], in Lung (PMID 11818323)
- N-(oxo-5,6-dihydrophenanthridin-2-yl)-N,N-dimethylacetamide hydrochloride inhibits the reaction [Ethanol results in increased lipid droplet formation], in Liver (PMID 29317476)
- N-(oxo-5,6-dihydrophenanthridin-2-yl)-N,N-dimethylacetamide hydrochloride promotes the reaction [Dietary Fats results in increased lipid droplet formation], in Liver (PMID 30165350)
- N-(oxo-5,6-dihydrophenanthridin-2-yl)-N,N-dimethylacetamide hydrochloride inhibits the reaction [Carbon Tetrachloride results in increased lipid oxidation], in Liver (PMID 27318789)
- N-(oxo-5,6-dihydrophenanthridin-2-yl)-N,N-dimethylacetamide hydrochloride inhibits the reaction [[Carbon Tetrachloride results in increased lipid oxidation] which results in increased abundance of 4-hydroxy-2-nonenal], in Liver (PMID 27318789)
- N-(oxo-5,6-dihydrophenanthridin-2-yl)-N,N-dimethylacetamide hydrochloride inhibits the reaction [Dextran Sulfate results in increased lipid oxidation], in Intestine, Large (PMID 11766996)
- N-(oxo-5,6-dihydrophenanthridin-2-yl)-N,N-dimethylacetamide hydrochloride inhibits the reaction [[Dextran Sulfate results in increased lipid oxidation] which results in increased abundance of Malondialdehyde], in Intestine, Large (PMID 11766996)
- N-(oxo-5,6-dihydrophenanthridin-2-yl)-N,N-dimethylacetamide hydrochloride inhibits the reaction [[Dietary Fats co-treated with Dietary Sucrose] results in increased lipid oxidation], in Liver (PMID 31273855)
- N-(oxo-5,6-dihydrophenanthridin-2-yl)-N,N-dimethylacetamide hydrochloride inhibits the reaction [[[Dietary Fats co-treated with Dietary Sucrose] results in increased lipid oxidation] which results in increased abundance of 4-hydroxy-2-nonenal], in Liver (PMID 31273855)
- N-(oxo-5,6-dihydrophenanthridin-2-yl)-N,N-dimethylacetamide hydrochloride results in decreased long-term memory, in Hippocampus (PMID 26471780)
- N-(oxo-5,6-dihydrophenanthridin-2-yl)-N,N-dimethylacetamide hydrochloride affects maintenance of cell number, in Fetus, Oligodendroglia, Cells, Cultured (PMID 28600955)
